Kinetic measurements of one enzymatic reaction
Aquifex pyrophilus: glutamate racemase (EC 5.1.1.3), murI (P56868). Source: Structure and mechanism of glutamate racemase from Aquifex pyrophilus (PMID 10331867).
  - forward direction; pH 8.5; Km(L-Glutamate) 0.0033 ± 0.001 M, kcat/Km(L-Glutamate) 75 ± 32 M^-1 s^-1, kcat 0.21 ± 0.03 s^-1
  - reverse direction; pH 8.5; Km(D-Glutamate) 0.00055 ± 1e-05 M, kcat 0.056 ± 0.007 s^-1, kcat/Km(D-Glutamate) 100 ± 10 M^-1 s^-1
  - reverse direction
  - forward direction
Bacillus anthracis: glutamate racemase (EC 5.1.1.3).
  - reverse direction; rate law Michaelis-Menten; recombinant; pH 9.2, 25 °C; kcat 1.3 ± 0.02 s^-1, kcat/Km(D-Glutamate) 6500 ± 340 M^-1 s^-1, Km(D-Glutamate) 0.0002 ± 1e-05 M, concentration(unknown compound) 2.2e-07 M, concentration(D-Glutamate) 0.0001 to 0.02 M
  - reverse direction; rate law Michaelis-Menten; recombinant; pH 8.2, 25 °C; kcat/Km(L-Glutamate) 4300 ± 910 M^-1 s^-1, concentration(unknown compound) 3.4e-07 M, Km(L-Glutamate) 0.0009 ± 0.0001 M, kcat 3.9 ± 0.07 s^-1, concentration(L-Glutamate) 0.0005 to 0.03 M
Bacillus anthracis: glutamate racemase (EC 5.1.1.3), Q81LA8. Source: Functional comparison of the two Bacillus anthracis glutamate racemases (PMID 17496086).
  - forward direction; recombinant; pH 8, 25 °C; kcat 18 ± 0.6 s^-1, concentration(L-Glutamate) 0.005 to 0.2 M, Km(L-Glutamate) 0.038 ± 0.006 M, kcat/Km(L-Glutamate) 480 ± 200 M^-1 s^-1, concentration(unknown compound) 7.8e-07 M
  - reverse direction; recombinant; pH 8, 25 °C; kcat 2 ± 0.1 s^-1, concentration(unknown compound) 7.8e-07 M, Km(D-Glutamate) 0.00077 ± 0.0001 M, kcat/Km(D-Glutamate) 2600 ± 200 M^-1 s^-1, concentration(D-Glutamate) 0.0002 to 0.01 M
Bacillus anthracis: glutamate racemase (EC 5.1.1.3), Q81LA8. Source: Structural and functional analysis of two glutamate racemase isozymes from Bacillus anthracis and implications for inhibitor design (PMID 17610893).
  - forward direction; rate law Michaelis-Menten; recombinant; pH 8.2, 25 °C; kcat/Km(L-Glutamate) 1.03e+04 ± 2600 M^-1 s^-1, concentration(L-Glutamate) 0.0001 to 0.02 M, Km(L-Glutamate) 0.0037 ± 0.0008 M, kcat 38 ± 5 s^-1, concentration(unknown compound) 2.2e-07 M
  - reverse direction; rate law Michaelis-Menten; recombinant; pH 8.2, 25 °C; concentration(unknown compound) 2.2e-07 M, concentration(D-Glutamate) 0.0001 ± 0.02 M, kcat 1.6 ± 0.05 s^-1, kcat/Km(D-Glutamate) 8000 ± 1200 M^-1 s^-1, Km(D-Glutamate) 0.0002 ± 3e-05 M
  - reverse direction; inhibited by (2R,4S)-2-Amino-4-(2-naphthyl)methyl pentanedioic acid; rate law Competitive inhibition; recombinant; pH 9.2, 25 °C; concentration(D-Glutamate) 5e-05 to 0.004 M, concentration(unknown compound) 3.7e-07 M, Ki((2R,4S)-2-Amino-4-(2-naphthyl)methyl pentanedioic acid) 0.000289 ± 5.1e-05 M, Km(D-Glutamate) 0.0002 ± 1e-05 M, concentration((2R,4S)-2-Amino-4-(2-naphthyl)methyl pentanedioic acid) 5e-07 to 0.0001 M, kcat 1.3 ± 0.02 s^-1
  - reverse direction; inhibited by (2R,4S,E)-2-Amino-4-(3-phenylprop-2-enyl)pentanedioic acid; rate law Competitive inhibition; recombinant; pH 9.2, 25 °C; concentration((2R,4S,E)-2-Amino-4-(3-phenylprop-2-enyl)pentanedioic acid) 5e-07 to 0.0001 M, concentration(unknown compound) 3.7e-07 M, Ki((2R,4S,E)-2-Amino-4-(3-phenylprop-2-enyl)pentanedioic acid) 6.4e-05 ± 1.5e-05 M, kcat 1.3 ± 0.02 s^-1, concentration(D-Glutamate) 5e-05 to 0.004 M, Km(D-Glutamate) 0.0002 ± 1e-05 M
  - reverse direction; inhibited by (4R,2S)-2-Cinnamyl-4-amino-5-hydroxypentanoic acid; rate law Competitive inhibition; recombinant; pH 9.2, 25 °C; Km(D-Glutamate) 0.0002 ± 1e-05 M, concentration(unknown compound) 3.7e-07 M, kcat 1.3 ± 0.02 s^-1, concentration((4R,2S)-2-Cinnamyl-4-amino-5-hydroxypentanoic acid) 5e-07 to 0.0001 M, concentration(D-Glutamate) 5e-05 to 0.004 M, Ki((4R,2S)-2-Cinnamyl-4-amino-5-hydroxypentanoic acid) 7.3e-05 ± 2e-05 M
  - reverse direction; inhibited by (2R,4S)-2-Amino-4-(2-naphthyl)methyl pentanedioic acid
  - reverse direction; inhibited by (2R,4S,E)-2-Amino-4-(3-phenylprop-2-enyl)pentanedioic acid
  - reverse direction; inhibited by (4R,2S)-2-Cinnamyl-4-amino-5-hydroxypentanoic acid
  - reverse direction
  - forward direction
Bacillus anthracis: glutamate racemase (EC 5.1.1.3), Q81UL8. Source: Functional comparison of the two Bacillus anthracis glutamate racemases (PMID 17496086).
  - forward direction; recombinant; pH 8, 25 °C; kcat/Km(L-Glutamate) 640 ± 200 M^-1 s^-1, Km(L-Glutamate) 0.019 ± 0.004 M, kcat 12 ± 0.6 s^-1, concentration(L-Glutamate) 0.005 to 0.2 M, concentration(unknown compound) 7.8e-07 M
  - reverse direction; recombinant; pH 8, 25 °C; kcat 1.8 ± 0.1 s^-1, concentration(unknown compound) 7.8e-07 M, Km(D-Glutamate) 0.001 ± 0.0002 M, concentration(D-Glutamate) 0.0002 to 0.01 M, kcat/Km(D-Glutamate) 1700 ± 200 M^-1 s^-1
Bacillus anthracis: glutamate racemase (EC 5.1.1.3), Q81UL8. Source: Structural and functional analysis of two glutamate racemase isozymes from Bacillus anthracis and implications for inhibitor design (PMID 17610893).
  - forward direction; rate law Michaelis-Menten; recombinant; pH 8.2, 25 °C; concentration(unknown compound) 3.4e-07 M, concentration(L-Glutamate) 0.0005 to 0.03 M, kcat/Km(L-Glutamate) 2200 ± 120 M^-1 s^-1, kcat 17.7 ± 0.3 s^-1, Km(L-Glutamate) 0.008 ± 0.0004 M
  - reverse direction; inhibited by (2R,4S)-2-Amino-4-(2-naphthyl)methyl pentanedioic acid; rate law Competitive inhibition; recombinant; pH 9.2, 25 °C; concentration(D-Glutamate) 5e-05 to 0.004 M, kcat 2.8 ± 0.08 s^-1, Ki((2R,4S)-2-Amino-4-(2-naphthyl)methyl pentanedioic acid) 4.6e-06 ± 4e-07 M, concentration((2R,4S)-2-Amino-4-(2-naphthyl)methyl pentanedioic acid) 5e-07 to 0.0001 M, Km(D-Glutamate) 0.0019 ± 0.0002 M, concentration(unknown compound) 2e-07 M
  - reverse direction; inhibited by (2R,4S,E)-2-Amino-4-(3-phenylprop-2-enyl)pentanedioic acid; rate law Competitive inhibition; recombinant; pH 9.2, 25 °C; Km(D-Glutamate) 0.0019 ± 0.0002 M, concentration(unknown compound) 2e-07 M, concentration((2R,4S,E)-2-Amino-4-(3-phenylprop-2-enyl)pentanedioic acid) 5e-07 to 0.0001 M, Ki((2R,4S,E)-2-Amino-4-(3-phenylprop-2-enyl)pentanedioic acid) 3.5e-06 ± 3e-07 M, concentration(D-Glutamate) 5e-05 to 0.004 M, kcat 2.8 ± 0.08 s^-1
  - reverse direction; inhibited by (4R,2S)-2-Cinnamyl-4-amino-5-hydroxypentanoic acid; rate law Competitive inhibition; recombinant; pH 9.2, 25 °C; concentration((4R,2S)-2-Cinnamyl-4-amino-5-hydroxypentanoic acid) 5e-07 to 0.0001 M, Ki((4R,2S)-2-Cinnamyl-4-amino-5-hydroxypentanoic acid) 1.5e-06 ± 1e-07 M, concentration(D-Glutamate) 5e-05 to 0.004 M, kcat 2.8 ± 0.08 s^-1, concentration(unknown compound) 2e-07 M, Km(D-Glutamate) 0.0019 ± 0.0002 M
  - reverse direction; rate law Michaelis-Menten; recombinant; pH 9.2, 25 °C; concentration(unknown compound) 3.4e-07 M, concentration(L-Glutamate) 0.0005 to 0.03 M, Km(L-Glutamate) 0.0019 ± 0.0002 M, kcat 2.8 ± 0.08 s^-1, kcat/Km(L-Glutamate) 1500 ± 160 M^-1 s^-1
Enterococcus faecalis: glutamate racemase (EC 5.1.1.3), murI (Q836J0). Source: Exploitation of structural and regulatory diversity in glutamate racemases (PMID 17568739).
  - forward direction; rate law Michaelis-Menten; recombinant; pH 8; Km(L-Glutamate) 0.0012 ± 1.2e-05 M, kcat 25 ± 0.6667 s^-1
  - reverse direction; rate law Michaelis-Menten; recombinant; pH 8; concentration(unknown compound) 1e-06 M, kcat 11.73 ± 0.2333 s^-1, concentration(D-Glutamate) 0 to 4e-05 M, Km(D-Glutamate) 0.00025 ± 2e-05 M
Enterococcus faecium: glutamate racemase (EC 5.1.1.3).
  - forward direction; rate law Michaelis-Menten; recombinant; pH 8; kcat 36.67 ± 0.8333 s^-1, Km(L-Glutamate) 0.0011 ± 0.0001 M
Enterococcus faecium: glutamate racemase (EC 5.1.1.3). Source: Exploitation of structural and regulatory diversity in glutamate racemases (PMID 17568739).
  - reverse direction; rate law Michaelis-Menten; recombinant; pH 8; kcat 15 ± 0.5333 s^-1, Km(D-Glutamate) 0.00024 ± 2.3e-05 M, concentration(unknown compound) 1e-06 M, concentration(D-Glutamate) 0 to 4e-05 M
Escherichia coli: glutamate racemase (EC 5.1.1.3).
  - forward direction; rate law Michaelis-Menten; recombinant; pH 8; Km(L-Glutamate) 0.0012 ± 0.00014 M, concentration(UDP-MurNAc-Ala) 0.0004 M, kcat 12.17 ± 0.3333 s^-1
Escherichia coli: glutamate racemase (EC 5.1.1.3), murI (P22634). Source: Exploitation of structural and regulatory diversity in glutamate racemases (PMID 17568739).
  - reverse direction; rate law Michaelis-Menten; recombinant; pH 8; concentration(D-Glutamate) 0 to 4e-05 M, kcat 43.33 ± 0.7333 s^-1, concentration(unknown compound) 1e-06 M, Km(D-Glutamate) 0.0021 ± 0.00014 M
Helicobacter pylori: glutamate racemase (EC 5.1.1.3), murI (P56068). Source: Exploitation of structural and regulatory diversity in glutamate racemases (PMID 17568739).
  - forward direction; rate law Michaelis-Menten; recombinant; pH 8; Km(L-Glutamate) 0.00074 ± 5e-05 M, kcat 1.05 ± 0.01667 s^-1
  - forward direction
  - reverse direction; inhibited by 7-Isobutyl-5-methyl-2-(1-naphthylmethyl)-3-pyridin-4-yl-2H-pyrazolo[3,4-d]pyrimidine-4,6(5H,7H)-dione; rate law Substrate inhibition; recombinant; pH 8; Ki(D-Glutamate) 5.8e-06 ± 3e-08 M, concentration(D-Glutamate) 2.5e-06 to 5e-05 M, concentration(unknown compound) 1e-06 M, Km(D-Glutamate) 6.3e-05 ± 4e-07 M, kcat 0.2 ± 0.003333 s^-1, concentration(7-Isobutyl-5-methyl-2-(1-naphthylmethyl)-3-pyridin-4-yl-2H-pyrazolo[3,4-d]pyrimidine-4,6(5H,7H)-dione) 1e-07 to 3.5e-06 M
  - reverse direction; inhibited by 7-Isobutyl-5-methyl-2-(1-naphthylmethyl)-3-pyridin-4-yl-2H-pyrazolo[3,4-d]pyrimidine-4,6(5H,7H)-dione
Lactobacillus fermentum: glutamate racemase (EC 5.1.1.3), murI (Q03469). Source: Active site residues of glutamate racemase (PMID 11371180).
  - forward direction
  - reverse direction
  values for mutant D10N, pH 8.0, 30.0 °C: Km(L-Glutamate) 0.0012 M, kcat(L-Glutamate) 0.063 s^-1, kcat/Km(L-Glutamate) 53 M^-1 s^-1, Km(L-Glutamate) 0.0013 M, kcat(L-Glutamate) 0.068 s^-1
  values for mutant D36N, pH 8.0, 30.0 °C: Km(L-Glutamate) 0.041 M, kcat(L-Glutamate) 22 s^-1, kcat/Km(L-Glutamate) 550 M^-1 s^-1, Km(L-Glutamate) 0.035 M, kcat(L-Glutamate) 20 s^-1, kcat/Km(L-Glutamate) 570 M^-1 s^-1
  values for mutant E152Q, pH 8.0, 30.0 °C: Km(L-Glutamate) 0.0035 M, kcat(L-Glutamate) 22 s^-1, kcat/Km(L-Glutamate) 6100 M^-1 s^-1, Km(L-Glutamate) 0.0058 M, kcat(L-Glutamate) 38 s^-1, kcat/Km(L-Glutamate) 6500 M^-1 s^-1
  values for mutant H186N, pH 8.0, 30.0 °C: Km(L-Glutamate) 0.0045 M, kcat(L-Glutamate) 0.093 s^-1, kcat/Km(L-Glutamate) 21 M^-1 s^-1, Km(L-Glutamate) 0.0011 M, kcat(L-Glutamate) 0.045 s^-1, kcat/Km(L-Glutamate) 41 M^-1 s^-1
Lactobacillus fermentum: glutamate racemase (EC 5.1.1.3), murI (Q03469). Source: Purification, cloning, and cofactor independence of glutamate racemase from Lactobacillus (PMID 8385993).
  - reverse direction; rate law Michaelis-Menten; recombinant; pH 7.8, 30 °C; concentration(D-Glutamate) 3e-05 to 0.003 M, kcat 76 s^-1, Km(D-Glutamate) 0.00024 M
  - reverse direction; rate law Michaelis-Menten; recombinant; pH 8, 30 °C; Km(D-Glutamate) 0.00026 M, concentration(D-Glutamate) 0.0003 to 0.003 M, kcat 68 s^-1
  - forward direction; rate law Michaelis-Menten; recombinant; pH 8, 30 °C; kcat 69 s^-1, Km(L-Glutamate) 0.00033 M, concentration(L-Glutamate) 0.0003 to 0.003 M
Staphylococcus aureus: glutamate racemase (EC 5.1.1.3).
  - forward direction; rate law Michaelis-Menten; recombinant; pH 8; kcat 8.5 ± 1.5 s^-1, Km(L-Glutamate) 0.0046 ± 0.00027 M
  - reverse direction; rate law Michaelis-Menten; recombinant; pH 8; concentration(unknown compound) 1e-06 M, Km(D-Glutamate) 0.00014 ± 1e-05 M, concentration(D-Glutamate) 0 to 4e-05 M, kcat 0.5667 ± 0.05 s^-1
Streptococcus pyogenes: glutamate racemase (EC 5.1.1.3).
  - forward direction; rate law Michaelis-Menten; recombinant; pH 7.5, 30 °C; kcat/Km(L-Glutamate) 0.44 M^-1 s^-1, concentration(unknown compound) 0.003 mg/ml, Km(L-Glutamate) 0.00374 M, concentration(L-Glutamate) 0.0005 to 0.0025 M, Vmax 2.167e-09 mol s^-1 g^-1, kcat 1.63 s^-1
  - reverse direction; rate law Michaelis-Menten; recombinant; pH 7.5, 30 °C; Km(D-Glutamate) 0.00126 M, Vmax 6.667e-10 mol s^-1 g^-1, concentration(D-Glutamate) 0.0005 to 0.0025 M, kcat 0.49 s^-1, kcat/Km(D-Glutamate) 0.39 M^-1 s^-1, concentration(unknown compound) 0.003 mg/ml
Thermotoga maritima: glutamate racemase (EC 5.1.1.3), aar (Q9X0Z7). Source: Primordial-like enzymes from bacteria with reduced genomes (PMID 28640457).
  - reverse direction; cofactor Pyridoxal phosphate; rate law Michaelis-Menten; recombinant; 37 °C; concentration(Pyridoxal phosphate) 1e-05 M, concentration(D-Glutamate) 0 to 0.005 M, concentration(unknown compound) 5e-06 M, kcat/Km(D-Glutamate) 92 M^-1 s^-1, kcat 0.024 ± 0.002 s^-1, Km(D-Glutamate) 0.00026 ± 5e-05 M
  - reverse direction; cofactor Pyridoxal phosphate; rate law Michaelis-Menten; recombinant; 70 °C; kcat/Km(D-Glutamate) 690 M^-1 s^-1, Km(D-Glutamate) 0.0014 ± 0.0005 M, concentration(D-Glutamate) 0 to 0.005 M, concentration(unknown compound) 0.0002 to 0.005 M, concentration(Pyridoxal phosphate) 1e-05 M, kcat 1 ± 0.2 s^-1
Wolbachia pipientis: glutamate racemase (EC 5.1.1.3), aar (Q73GL9). Source: Primordial-like enzymes from bacteria with reduced genomes (PMID 28640457).
  - reverse direction; cofactor Pyridoxal phosphate; rate law Michaelis-Menten; recombinant; 37 °C; concentration(D-Glutamate) 0 to 0.005 M, kcat 0.017 ± 0.002 s^-1, Km(D-Glutamate) 0.0008 ± 0.00041 M, concentration(unknown compound) 5e-06 M, kcat/Km(D-Glutamate) 21 M^-1 s^-1, concentration(Pyridoxal phosphate) 1e-05 M

Reaction: L-Glutamate <-> D-Glutamate (SABIO-RK)